Organism: Mus musculus
Source: PhosphoSitePlus regulatory sites

Modified sites with a known effect (2):
- K141 sumoylation: RLKTAHKkMKTEPGE | process: transcription, inhibited | PMID 32937131
- K143 sumoylation: KTAHKKMkTEPGEES | process: transcription, inhibited | PMID 32937131

Protein: Dppa4 (developmental pluripotency associated 4)
Protein type: Cell development/differentiation
UniProt: Q8CCG4
